Pathway: 7-cyano-7-deazaguanine biosynthesis
Organism: Methylococcus capsulatus (strain ATCC 33009 / NCIMB 11132 / Bath)

Class: Purine metabolism

Member: 7-cyano-7-deazaguanine synthase, gene queC (MCA1233), UniProt Q609K0, EC 6.3.4.20
  7-carboxy-7-carbaguanine + NH4(+) + 2 ATP => 7-cyano-7-carbaguanine + 2 AMP + 2 diphosphate + 2 H(+) [RHEA:27982]
  7-carboxy-7-carbaguanine + ATP + H(+) => 7-carboxyadenylyl-7-carbaguanine + diphosphate [RHEA:85175]
  7-carboxyadenylyl-7-carbaguanine + NH4(+) => 7-amido-7-carbaguanine + AMP + 2 H(+) [RHEA:85179]
  7-amido-7-carbaguanine + ATP => 7-iminomethyladenylyl-7-carbaguanine + diphosphate [RHEA:85183]
  7-iminomethyladenylyl-7-carbaguanine => 7-cyano-7-carbaguanine + AMP + H(+) [RHEA:85187]
  Cofactors: Zn(2+)
  Function: Catalyzes the ATP-dependent conversion of 7-carboxy-7-deazaguanine (CDG) to 7-cyano-7-deazaguanine (preQ(0)).
  Evidence for the pathway: by sequence model
